Aminopropylon, sulpyrine and dihenylpyraline teoclate
KEGG drug D03989
Also called: Obelon (TN)

## Properties
- Component: Diphenylpyraline teoclate, Sulpyrine, Aminopropylon

## Efficacy
- Antipyretic

## Classification
- Anatomical Therapeutic Chemical (ATC) classification > N NERVOUS SYSTEM > N02 ANALGESICS > N02B OTHER ANALGESICS AND ANTIPYRETICS > N02BB Pyrazolones > N02BB52 Metamizole sodium, combinations excl. psycholeptics

## Comment
- ATC code: N02BB52

## Cross-references
- PubChem: 17397995
